Thermocryptoxanthin-15 (cpd14679) in ModelSEED biochemistry

formula C61H94O7, charge 0, mass 938.0; SMILES CC1=C(/C=C/C(C)=C/C=C/C(C)=C/C=C/C=C(C)/C=C/C=C(C)/C=C/C2=C(C)C[C@@H](OC3O[C@H](COC(=O)CCCCCCCCCCCC(C)C)[C@@H](O)[C@H](O)[C@H]3O)CC2(C)C)C(C)(C)CCC1; InChIKey RDUYXVUZPBWYNT-ISSZXRGHSA-N

KEGG C15955

Consumed in:
- Thermocryptoxanthin-15 => beta-Cryptoxanthin (rxn07418)
- Thermocryptoxanthin-15 => Thermozeaxanthin-17 (rxn07421)